Regulation of programmed cell death ligand 1 (PD-L1) gene expression
Human Herpesvirus and the Immune Checkpoint PD-1/PD-L1 Pathway: Disorders and Strategies for Survival. Takayuki Murata. Microorganisms. 2021 Apr;9(4):778. PMC8068157, Figure 1

Schematic diagram of regulation of programmed cell death ligand 1 (PD-L1) gene expression. Green color indicates positive regulators, while orange denotes negative regulators. Red color indicates viral factors. IFN-γ, interferon-γ; TNF-α, tumor necrosis factor-α; IL-2, interleukin-2, CMV, cytomegalovirus; UL146, unique long 146; vCXCL1, viral chemokine (C-X-C motif) ligand 1; EBV, Epstein–Barr virus; LMP1, latent membrane protein 1; PAMPs, pathogen-associated molecular patterns; TLRs, toll-like receptors; HIF1, hypoxia-inducible factor 1; MYC, myelocytomatosis oncogene; STAT, signal transducer and activator of transcription; NF-κB, nuclear factor-κB; AP-1, activator protein 1; IRF, interferon regulatory factor, miR-BHRF1-2-5p, microRNA-BamHI H fragment rightward frame 1-2-5p.
